Pathway: riboflavin biosynthesis
Organism: Lactococcus lactis subsp. cremoris (strain MG1363)

Class: Cofactor biosynthesis

Sub-pathway: riboflavin from 2-hydroxy-3-oxobutyl phosphate and 5-amino-6-(D-ribitylamino)uracil
Step 1 of 2: 6,7-dimethyl-8-ribityllumazine synthase, gene ribH (llmg_1529), UniProt A2RLD8, EC 2.5.1.78
  (2S)-2-hydroxy-3-oxobutyl phosphate + 5-amino-6-(D-ribitylamino)uracil = 6,7-dimethyl-8-(1-D-ribityl)lumazine + phosphate + 2 H2O + H(+) [RHEA:26152]
  Evidence for the pathway: by sequence model
